Left side:
- 3-hydroxypropanoate [3-hydroxypropionate] (outside): CHEBI:16510; formula C3H5O3, charge -1; SMILES O=C([O-])CCO
Right side:
- 3-hydroxypropanoate [3-hydroxypropionate] (inside): CHEBI:16510; formula C3H5O3, charge -1; SMILES O=C([O-])CCO
Reaction SMILES (left to right): O=C([O-])CCO>>O=C([O-])CCO
Status: approved, transport across a membrane, chemically balanced.

Literature: PMID:20562306, PMID:20400551

These participants make up RHEA:34951: 3-hydroxypropanoate(out) = 3-hydroxypropanoate(in)
